DAG1 (dystroglycan 1)
Homo sapiens, PhosphoSitePlus regulatory sites

Protein type: Cytoskeletal; Membrane protein, integral; Motility/polarity/chemotaxis
UniProt: Q14118

Modified sites with a known effect (1):
- Y892 phosphorylation: PYRSPPPyVPP____ | domain DAG1 | function: molecular association, regulation; intracellular localization | protein binding: utrophin (disrupted) | PMID 10769203; 20512930
